YWHAG: innate immunity interactions
Curated in InnateDB. Organism: Homo sapiens.

Complex of 12 interactors (physical association). anti tag coimmunoprecipitation, epithelial cell, embryonic kidney cell line, PMID 21903422
Complex of 18 interactors (physical association). pull down, epithelial cell, embryonic kidney cell line, PMID 21827211
Complex of 3 interactors (physical association). coimmunoprecipitation, epithelial cell, cervical cancer cell line, PMID 19935702
Complex of 9 interactors (physical association). coimmunoprecipitation, myeloblast, promyelocytic leukemia cell line, PMID 21876773
FOXO1 interacts with YWHAG (physical association). anti tag coimmunoprecipitation, kidney cell line, PMID 11237865; affinity chromatography technology, PMID 11237865
RAF1 physically interacts with YWHAG (physical interaction). gst pull down, fibroblast, PMID 15664191
TSC2 interacts with YWHAG (physical association). pull down, epithelial cell, breast adenocarcinoma cell line, PMID 12438239; coimmunoprecipitation, PMID 12438239
Ubiquitination reaction involving YWHAG and UBB (ubiquitination reaction). ubiquitinase assay, T cell, T-lymphocyte cell line, PMID 24816145
YWHAG interacts with ELAVL1 (physical association; YWHAG rna). anti bait coimmunoprecipitation, epithelial cell, cervical cancer cell line, PMID 19322201
YWHAG interacts with HNF1A (physical association). coimmunoprecipitation, hepatocyte, hepatoma cell line, PMID 18160415; affinity chromatography technology, PMID 18160415
YWHAG interacts with MAP3K6 (physical association). affinity chromatography technology, fibroblast, kidney cell line, PMID 19935702
YWHAG interacts with RPTOR (physical association). anti tag coimmunoprecipitation, kidney cell line, PMID 18439900
YWHAG interacts with TUBB (physical association). anti tag coimmunoprecipitation, epithelial cell, embryonic kidney cell line, PMID 15324660; coimmunoprecipitation, PMID 15324660
YWHAG interacts with Tsc2 (physical association). pull down, fibroblast, embryonic fibroblast cell line, PMID 12438239
YWHAG interacts with ZYX (physical association). coimmunoprecipitation, kidney cell line, PMID 17572661
YWHAG physically interacts with Ksr1 (physical interaction). pull down, embryonic kidney cell line, PMID 18426801
YWHAG physically interacts with SFTPA2 (physical interaction; SFTPA2 rna). solid phase assay, PMID 26001776